MNXR104787: Tetracosapentaenoic acid, n-3 exchange

Reaction: (9Z,12Z,15Z,18Z,21Z)-tetracosapentaenoate (MNXM12997) [side 1] = (9Z,12Z,15Z,18Z,21Z)-tetracosapentaenoate (MNXM12997) [side 2]
Mass and charge balanced. Transport between compartments.
Compounds:
- (9Z,12Z,15Z,18Z,21Z)-tetracosapentaenoate (MNXM12997; chebi:77201), C24H37O2, charge -1, SMILES CC/C=C\C/C=C\C/C=C\C/C=C\C/C=C\CCCCCCCC(=O)[O-]

The same reaction in each source database:
- BiGG EX_tetpent3_e (Tetracosapentaenoic acid, n-3 exchange): Tetracosapentaenoic acid, n-3 [model boundary] = Tetracosapentaenoic acid, n-3 [extracellular]
- BiGG TETPENT3t (Fatty acid transport via diffusion): Tetracosapentaenoic acid, n-3 [cytosol] = Tetracosapentaenoic acid, n-3 [extracellular]
